YBR287W (SGD:S000000491)
GO-CAM causal activity model. Organism: Saccharomyces cerevisiae S288C.

Annotated activities:
- YBR287W has no recorded biological process [GO_REF:0000015]
- YBR287W has no recorded molecular function [GO_REF:0000015]
Other statements:
- YBR287W (located in endoplasmic reticulum) [PMID 14562095]